Text mining of the figure suggests these Homo sapiens genes: PREB, BCR, FLT3, PAX5, PTPN11, EBF1, IKZF1, ATM, SF3B1, CHD2, NOTCH1, CCND1, TP53, TRAF2, KMT2D, BCL6, NOTCH2, TNFAIP3, FAS, BCL10, CD70, B2M, MALT1, C5, BCL2, MYD88, KMT2C, C3, CREBBP, MEF2B, EZH2, PTEN, TNFSF14, GNA13, CD83, RHOA, SGK1, NFKBIA, CARD11, STAT3, NFKBIE, BRAF, CDKN2A, RB1, C2, MYC, ID3, SMARCA4, TBL1XR1, KLF2, TRAF3, BIRC2, FOXP1, LPL, CD79A, CD79B, IGH, CCND3, MAF, FGFR3, IRF4

Caption: Frequent mutations during B-cell development. In the bone marrow, rearrangements of the immunoglobulin genes of B-cell precursors to form a B-cell receptor (BCR) generate DNA breaks that are occasionally resolved aberrantly, leading to chromosomal translocations (). These are the most common genetic alterations in B-precursor acute lymphoblastic leukemia (B-ALL) (). The most frequent mature B-cell neoplasms that have their origin outside the germinal center (GC) are B-cell chronic lymphocytic leukemia (B-CLL), mantle cell lymphoma (MCL), marginal zone lymphoma (MZL), and mucosa-associated lymphoid tissue (MALT) lymphoma. B-CLL and MCL differ in their molecular pathways, genomic alterations, and clinical behavior, being more aggressive in naive-like- than memory-like-derived tumors. The pathogenesis of the two malignancies involves the BCR signaling, tumor cell microenvironment interactions, genomic alterations, and epigenome modifications (; ). MALT lymphoma is the commonest MZL type and presents recurrent chromosomal translocations, which usually lead to activation of the NF-κB pathway. Nodal and splenic MZLs share recurrent mutations affecting the Notch pathway and the transcription factor KLF2, but differ for the inactivation of two tumor-suppressor genes, detected exclusively (PTPRD) or much more commonly (KMT2D/MLL2) in the nodal type (; ). The presence of immunoglobulin mutations is evidence that the cell of origin of the tumor passed through the GC microenvironment. Follicular lymphomas, Burkitt lymphomas, and DLBCLs express GC B cell signature genes. In the GC, two molecular processes remodel DNA: immunoglobulin class switch recombination (CSR) and somatic hypermutation (SHM), mechanisms that predispose to chromosomal translocations and mutations (). DLBCL is a clinically and genetically heterogeneous disease and accounts for 35% of non-Hodgkin lymphomas. Based on transcriptional profiles, DLBCL is further classified into activated B-cell (ABC) and germinal center B-cell (GCB) subtypes (; ). ABC-DLBCLs derive from B cells that are committed to plasmablastic differentiation (). These tumors have increased NF-κB activity, genetic alterations in NF-κB modifiers and components of the BCR pathway, and perturbed terminal B-cell differentiation (; ). GCB-DLBCLs originate from light-zone GC B cells (; ). These tumors have frequent alterations in chromatin-modifying enzymes, PI3 K signaling, and genetic alterations of BCL2 (; ). Modifications in these pathways could favor epigenetic reprogramming and escape from cellular immunity. Recent genomic profiles have identified sub-ABC and GCB-DLBCL clusters: C1-C5 in one study (of which two are GCB-, two are ABC-subtypes, and the fifth is mostly characterized by genomic instability and TP53 mutations) (), BN2, MCD, N1 (mostly ABC), and EZB (mostly GCB) in a different study (). Follicular lymphoma (FL) is characterized by a unique histology in which tumor B cells form follicle-like structures with large numbers of nonmalignant immune cells infiltrating within the follicular and interfollicular regions (). The most frequent genetic event is the t(14;18) translocation that places BCL2 under control of the immunoglobulin heavy-chain enhancer, which occurs in 90% of FL patients. Mutations in epigenetic modifiers (KMT2D, CREBBP, and EZH2) are also a hallmark of FL (). These mutations result in altering normal B-cell differentiation programs and impeding GC exit (). Burkitt lymphoma is characterized by deregulation of the MYC gene through its translocation to one of the immunoglobulin loci (). LPL, lymphoplasmacytic lymphoma; WM, Waldenstrom macroglobulinemia.
Paper: Epigenetic Mechanisms in Leukemias and Lymphomas. Cihangir Duy, et al. Cold Spring Harb Perspect Med. 2020 Dec;10(12):a034959. PMC7706582, F4
Pathway figure: Epigenetic Mechanisms in Leukemias and Lymphomas
